EC 3.2.1.162: lambda-carrageenase

Other names: endo-beta-1,4-carrageenose 2,6,2'-trisulfate-hydrolase
Class: Hydrolases (EC 3.-.-.-) > Glycosylases (EC 3.2.-.-) > Glycosidases, i.e. enzymes hydrolyzing O- and S-glycosyl compounds (EC 3.2.1.-)
Reaction catalysed:
- Endohydrolysis of (1->4)-beta-linkages in the backbone of lambda-carrageenan, resulting in the tetrasaccharide alpha-D-Galp2,6S2-(1->3)-beta-D-Galp2S-(1->4)-alpha-D-Galp2,6S2-(1->3)-D-Galp2S
Comments:
- The enzyme from Pseudoalteromonas sp. is specific for lambda-carrageenan.
- iota-carrageenan (see EC 3.2.1.157), kappa-carrageenan (see EC 3.2.1.83), agarose and porphyran are not substrates.

Swiss-Prot proteins (2 in 2 organisms):
- Pseudoalteromonas carrageenovora (Alteromonas carrageenovora): cglA (Q0JRK4)
- Pseudoalteromonas sp: cglA (Q05JY7)
